6beta-Fluoro-17beta-hydroxyandrost-4-en-3-one propionate
KEGG compound C15446
Also called: 6beta-Fluorotestosterone propionate

Properties:
* Formula: C22H31FO3
* Exact mass: 362.2257
* Mol weight: 362.4781

Cross-references:
* PubChem: 17396443
* ChEBI: 79944
* NIKKAJI: J2.794.469H
